Pathway figure: Molecular and Genetic Mechanisms of Spinal Stenosis Formation: Systematic Review
Paper: Molecular and Genetic Mechanisms of Spinal Stenosis Formation: Systematic Review. Vadim A. Byvaltsev, et al. Int J Mol Sci. 2022 Nov;23(21):13479. PMC9658491, F5
Automatic matches of the figure's words to Homo sapiens gene names (unchecked): CTNNB1, GSK3B, APC

Caption: Canonical Wnt/β-catenin signaling pathway.
